A compound

## Properties
* Formula: C22H33N3O5S
* Exact mass: 451.2141
* Mol weight: 451.58

## Pathways
* Neutrophil extracellular trap formation (map04613)

The compound described above: Formylmethionyl-leucyl-phenylalanine methyl ester
KEGG compound C11221
Also called: FMLP OMe

## Cross-references
* CAS: 65929-03-5
* PubChem: 13400
* ChEBI: 5158
* NIKKAJI: J475.877C
